Multidrug efflux pump accessory protein AcrZ (acrZ, b0762, UniProt P0AAW9)

Organism: Escherichia coli K-12 MG1655
General function: response to antibiotic
Specific function: AcrA-AcrB-AcrZ-TolC is a drug efflux protein complex with a broad substrate specificity. This protein binds to AcrB and is required for efflux of some but not all substrates, suggesting it may influence the specificity of drug export.

Gene Ontology
Function: cell outer membrane; cellular response to cell envelope stress; drug transmembrane transporter activity; integral component of membrane; plasma membrane; response to antibiotic